Possible Homo sapiens genes, matched automatically to the figure's text: CRP, CSRP1, PPIAP10, IL6, AGER, MOK

Caption: Schematic representation of monomeric CRP’s role in angiogenesis post-stroke. This figure illustrates the proposed mechanistic link between rheumatoid arthritis (RA) and Alzheimer’s disease (AD), emphasizing the central role of C-reactive protein (CRP) and its monomeric form (mCRP) in driving systemic and neuroinflammation. In RA, chronic immune activation leads to elevated systemic levels of CRP and interleukin-6 (IL-6), which contribute to vascular inflammation and endothelial dysfunction. These inflammatory mediators, along with receptor for advanced glycation end-products (RAGE), facilitate blood–brain barrier (BBB) disruption, allowing peripheral inflammatory molecules to access the central nervous system. As BBB integrity diminishes, CRP crosses into the brain and interacts with amyloid-beta (Aβ) plaques. Experimental data support the idea that Aβ promotes the dissociation of pentameric CRP into pro-inflammatory mCRP, which co-localizes with plaques and complement component C1q, thereby exacerbating neuroinflammatory processes and neuronal injury. The accumulation of Aβ and mCRP in cerebral tissue promotes further amyloidogenesis, complement activation, and neuronal damage, hallmarks of AD pathophysiology. The diagram also incorporates findings from stroke research, where ischemic injury and hypoxia lead to local mCRP production in brain microvessels and neurons. Post-stroke angiogenic responses and increased mCRP expression may create a vulnerable neurovascular environment, predisposing individuals to progressive neurodegeneration. Collectively, the figure highlights the overlapping pathways of inflammation, vascular dysfunction, and amyloid pathology linking RA, systemic CRP/mCRP activity, BBB disruption, and AD progression
Paper: Beyond the Biomarker: Monomeric CRP as a Driver of Multisystem Pathology in Rheumatoid Arthritis. Andreea Lazarut-Nistor, et al. Int J Mol Sci. 2025 Sep;26(17). PMC12427756, F3
Pathway figure: Monomeric CRP’s role in angiogenesis post-stroke
